CLP1 (Homo sapiens): relations recorded in Comparative Toxicogenomics Database
Pathway Commons computed the links between genes from records about chemicals. Many just mean that two genes share a chemical or a treatment in the cited papers.

CLP1 has its expression controlled by INS [PMID 28628672]; NOG [PMID 27188386].
CLP1 is affected by (+)-catechin [PMID 15465739]; (-)-epigallocatechin 3-gallate [PMID 22079256]; 3-isobutyl-1-methyl-7H-xanthine [PMID 28628672]; Arsenic [PMID 21291286]; Copper [PMID 24690739]; acrylamide [PMID 32763439]; aflatoxin B1 [PMID 21641981]; aristolochic acid A [PMID 33212167]; atrazine [PMID 22378314]; benzo[a]pyrene [PMID 27901495]; benzo[a]pyrene diol epoxide I [PMID 20382639]; bisphenol A [PMID 31601247]; bisphenol F [PMID 28628672]; caffeine [PMID 35688186]; cisplatin [PMID 19561079, 27392435]; dexamethasone [PMID 28628672]; disulfiram [PMID 24690739]; dorsomorphin [PMID 27188386]; entinostat [PMID 27188386]; ethyl methanesulfonate [PMID 23649840]; formaldehyde [PMID 23649840]; fulvestrant [PMID 31601247]; indometacin [PMID 28628672]; leflunomide [PMID 28988120]; methyl methanesulfonate [PMID 23649840, 26011545].
CLP1 is affected by panobinostat [PMID 27188386]; phenylmercury acetate [PMID 27188386]; potassium chromate [PMID 22079256]; quercetin [PMID 21632981]; sulindac sulfide [PMID 12734198]; sunitinib [PMID 31533062]; thimerosal [PMID 27188386]; trichostatin A [PMID 24935251, 27188386]; valproic acid [PMID 23179753, 24383497, 24935251, 27188386, 29154799].